Organism: Arabidopsis thaliana
EC: 1.3.1.21

## Function
Production of cholesterol by reduction of C7-C8 double bond of 7-dehydrocholesterol (7-DHC). Lesions in the gene coding for the enzyme cause dwarfism.

## Reactions catalysed
5-Dehydroepisterol => 24-Methylenecholesterol
5-Dehydroavenasterol => Avenasterol
7-Dehydrocholesterol + NADPH + Hydrogen Ion => Cholesterol + NADP

Enzyme or complex: 7-dehydrocholesterol reductase (DWF5, UniProt Q9LDU6)